# ylxM to rplS operon

Organism: Bacillus subtilis 168
Source: SubtiWiki

Genes in order:
1. ylxM (BSU_15970): putative signal recognition particle (SRP) component
2. ffh (BSU_15980): signal recognition particle (SRP) component
3. rpsP (BSU_15990): ribosomal protein S16 (bS16)
4. ylqC
5. ylqD (BSU_16010): unknown
6. rimM (BSU_16020): 16S rRNA processing protein, RNase
7. trmD (BSU_16030): tRNA methyltransferase
8. rplS (BSU_16040): ribosomal protein L19 (bL19)

Sigma factor: sigA
